Organism: Homo sapiens

Causal relations, from stimulus to outcome:
EGF (Pro-epidermal growth factor) [extracellular] up-regulates the activity of EGFR [receptor] by binding.
  Evidence (PMID 12297050; Homo sapiens): Epidermal growth factor (egf) regulates cell proliferation and differentiation by binding to the egf receptor (egfr) extracellular region, comprising domains i-iv, with the resultant dimerization of the receptor tyrosine kinase.

TGFA (Protransforming growth factor alpha) [extracellular] up-regulates the activity of EGFR [receptor] by binding.
  Evidence (PMID 16585207; Homo sapiens, pancreatic cancer cell; Transforming growth factor alpha expression drives constitutive epidermal growth factor receptor pathway activation and sensitivity to gefitinib (Iressa) in human pancreatic cancer cell lines): Our data indicate that a subset of cell lines is dependent on TGF-_-mediated activation of the EGFR for cell proliferation and strongly suggest that pancreatic tumors expressing high levels of TGF-_ and phosphorylated (activated) EGFR are EGFR-dependent in vitro and in vivo.

DNA_damage (stimulus) [extracellular] up-regulates the quantity of TP53 [nuclear factor] (indirect).
  Evidence (PMID 19879762; Homo sapiens): In the case of DNA-damage, phosphorylation of both p53 and Mdm2 by the checkpoint kinases ATM, ATR, Chk1 and Chk2 contributes to the dissociation of the Mdm2-p53 complex, leading to enhanced cellular p53 levels that primarily accumulate in the nucleus.

IGF1R (Insulin-like growth factor 1 receptor) [receptor] up-regulates PI3K (complex) by binding.
  Evidence (PMID 18595745; Homo sapiens): Igf-1 activated both the pi3k and the extracellular signal-regulated kinase [?] (erk [?]) Pathways as evidenced by phosphorylation of either akt or erk1 [?]/2 (respectively)

ErbB receptor family (protein family: EGFR, ERBB2, ERBB3, ERBB4) [receptor] up-regulates the activity of GRB2 by binding.
  Evidence (PMID 14967450; Homo sapiens): All erbb ligands and receptors couple to activation of the ras-mapk pathway, either directly through sh2 domain-mediated recruitment of grb-2 or indirectly through ptb domain-mediated binding of the shc adaptor

ErbB receptor family (protein family) [receptor] up-regulates the activity of PI3K (complex) by binding.
  Evidence (PMID 17306385; Homo sapiens): Another phospholipid modifying signaling pathway activated by RTKs is the PI3K pathway. This heterodimeric enzyme comprises two subunits, the p85 regulatory subunit harboring two SH2 domains, and the p110 catalytic subunit. PI3K activation may be achieved by binding of its p85 regulatory subunit to an activated receptor. Alternatively, RTK signaling may activate the small G protein Ras, which in turn recruits PI3K to the plasma membrane and induces a stimulatory conformational change in the lipid kinase

KRAS (GTPase KRas) up-regulates the activity of RASSF1 by binding.
  Evidence (PMID 22195963; Homo sapiens): Mutant K-Ras promotes MST2 activation in two ways (i.e., by direct disruption of the inhibitory Raf-1-MST2 complex (Matallanas et al., 2008) and by forming an activating (i.e., by direct disruption of the inhibitory Raf-1-MST2 complex K-Ras-RASSF1A–MST2 complex, as reported here

KRAS up-regulates the activity of BRAF by binding.
  Evidence (PMID 21779497; Homo sapiens): The raf family of proteins (raf-1, a-raf, and b-raf) is serine/threonine kinases that bind to the effector region of ras-gtp, thus inducing translocation of the protein to the plasma membrane. Once there, raf proteins are activated and phosphorylated by different protein kinases.

KRAS up-regulates PI3K (complex) by binding.
  Evidence (PMID 21779497; Homo sapiens): Grb2 binds and activates sos, which then activates ras, and this activates p110 independently of p85./it was also described that ras interacts with pi3k in a direct manner./lysine residue 227 is essential for the interaction of ras with pi3k phosphatidylinositol 3-kinase (pi3k) is one of the main effector pathways of ras, regulating cell growth, cell cycle entry, cell survival, cytoskeleton reorganization, and metabolism.

EGFR (Epidermal growth factor receptor) [receptor] up-regulates the activity of GRB2 by binding.
  Evidence (PMID 7518560; Mus musculus, NIH-3T3 cell): Erbb1 recruites grb2 through sh2 domain;from these studies, we concluded that grb2 binds directly to the egfr at y-1068, to a lesser extent at y-1086, and indirectly at y-1173. Egfr has six binding sites for the adapter protein grb2, and erbb4 has five, each with different binding strength several tyrosine-based motifs recruit a number of signal transducers to the phosphorylated form of erbb1 such as the adaptor proteins growth-factor-receptor bound-2 (grb2) and src-homology-2-containing (shc).
  Evidence (PMID 16729043; in vitro, HeLa cell): We determined interaction partners to all cytosolic tyrosine residues of the four members of the ErbB-receptor family in an unbiased fashion by quantitative proteomics using pull-down experiments with pairs of phosphorylated and nonphosphorylated synthetic peptides. Each receptor had characteristic preferences for interacting proteins and most interaction partners had multiple binding sites on each receptor. EGFR and ErbB4 had several docking sites for Grb2, while ErbB3 was characterized by six binding sites for PI3K.

EGFR [receptor] up-regulates PI3K (complex) by binding.
  Evidence (PMID 14967450; Homo sapiens): The egf-r coimmunoprecipitated with p85 alpha
  Evidence (PMID 26918608; Homo sapiens, MCF-7 cell, breast cancer cell): P85alpha promotes nucleolin transcription and subsequently enhances EGFR mRNA stability and EGF-induced malignant cellular transformation.

BRAF (Serine/threonine-protein kinase B-raf) up-regulates the activity of MEK1/2 (protein family) by phosphorylation.
  Evidence (PMID 21900390; Homo sapiens): BRAFV600E has been shown to initiate thyroid follicular cell transformation. The BRAFV600E mutation disrupts the hydrophobic interaction, enabling the BRAF kinase to fold into a catalytically active formation, resulting in an almost 500-fold increase in kinase activity. Mutant BRAF can dimerize and activate MEK without Ras activation.
  Evidence (PMID 8131746; Mus musculus): Activation of mek family kinases requires phosphorylation of two conserved ser/thr residueserine residues 218 and 222 of human mek1 are the primary sites for phosphorylation by c-raf.

GRB2 (Growth factor receptor-bound protein 2) up-regulates the activity of SOS1 by relocalization.
  Evidence (PMID 10570290; Homo sapiens, U-937 cell; GRB2 associated guanine nucleotide exchange factor Sos activates Ras through the exchange of GDP for GTP): Grb2 binds and activates sos, which then activates ras, and this activates p110 independently of p85.

PI3K (complex: PIK3R1, PIK3CA) up-regulates the quantity of PIP3 (small molecule) [receptor] by chemical modification.
  Evidence (PMID 24647478; Homo sapiens): Stimulation of tyrosine kinase receptors initiates a signaling cascade that activates pi3k. Activated pi3k uses pip2 to generate pip3, 24647478

TP53 (Cellular tumor antigen p53) [nuclear factor] up-regulates BAK1 by binding.
  Evidence (PMID 15077116; Homo sapiens): P53 interacts with the pro-apoptotic mitochondrial membrane protein bak

TP53 [nuclear factor] down-regulates the activity of BCL2 by binding.
  Evidence (PMID 19007744; Homo sapiens; Cytosolic p53): Mechanistic insights into the mitochondrial function of wtp53 came when it was realized that mitochondrially translocated p53 interacts directly with members of the Bcl-2 family, which are central in governing the induction of mitochondrial outer membrane permeabilization. In response to stress, wtp53 interacts with and neutralizes the anti-apoptotic members Bcl-xL and Bcl-2. This interaction stimulates MOMP and subsequent apoptosis

PIP3 (small molecule) [receptor] up-regulates the activity of PDPK1 by relocalization.
  Evidence (PMID 21798082; Homo sapiens): Pip3 acts in turn as a docking site for two kinases, phosphoinositide-dependent kinase 1 (PDK1) and AKT, and the subsequent phosphorylation of AKT at serine 308 by PDK1, leading to AKT activation.
  Evidence (PMID 9637919; Chlorocebus aethiops): In response to PDGF, binding of ptdlns (3,4,5)p3 and/or ptdlns(3,4)p2 to the PH domain of PDK-1 causes its translocation to the plasma membrane where it co-localises with PKB, significantly contributing to the scale of PKB activation.

PIP3 (small molecule) [receptor] up-regulates the activity of AKT (protein family) by relocalization.
  Evidence (PMID 23633519; Homo sapiens, prostate gland cancer cell): Akt is a serine-threonine protein kinase that plays important roles in cell growth, proliferation and apoptosis. It is activated after binding to phosphatidylinositol phosphates pips) with phosphate groups at positions 3,4 and 3,4,5 on the inositol ring.

PIP3 (small molecule) [receptor] up-regulates the activity of PDPK1 by chemical activation.
  Evidence (PMID 19951971; Homo sapiens): PIP3 recruits PDK1 and AKT to the plasma membrane, where PDK1 phosphorylates AKT on Thr308 in the activation loop of the kinase domain.

BCL2 (Apoptosis regulator Bcl-2) down-regulates BAK1 by binding.
  Evidence (PMID 9463381; Homo sapiens): Bcl-2 bind to bax or five other pro-apoptotic relatives (bak, bad, bik, bid or bim)

SOS1 (Son of sevenless homolog 1) up-regulates the activity of HRAS as a guanine nucleotide exchange factor.
  Evidence (PMID 23132018; Homo sapiens): The enhancement of H-Ras GTP levels induced by oncogenic K-Ras was abrogated when the expression of endogenous Sos was suppressed, implicating Sos as an essential intermediate in the cross talk between oncogenic K-Ras and WT H-Ras.

MEK1/2 (protein family: MAP2K2, MAP2K1) up-regulates ERK1/2 (protein family) by phosphorylation.
  Evidence (PMID 11971971; Homo sapiens): Mapk1 is phosphorylated by map2k1/mek1 and map2k2/mek2 on thr-185 and tyr-187 in response to external stimuli like insulin or ngf. Both phosphorylations are required for activity.

PDPK1 (3-phosphoinositide-dependent protein kinase 1) up-regulates the activity of AKT (protein family) by phosphorylation at Thr308 (KDGATMKtFCGTPEY).
  Evidence (PMID 15743829; Homo sapiens): 3-phosphoinositide-dependent kinase 1 (PDK1) phosphorylates the activation loop of a number of protein serine/threonine kinases of the AGC kinase superfamily, including protein kinase B (PKB; also called Akt),
  Evidence (PMID 15718470; Homo sapiens): Akt/PKB activation requires the phosphorylation of Thr308 in the activation loop by the phosphoinositide-dependent kinase 1 (PDK1) and Ser473 within the carboxyl-terminal hydrophobic motif by an unknown kinase.
  Evidence (PMID 12808134; Mus musculus): Akt1 and akt2 are phosphorylated and activated by the protein kinase pdk1 at thr-308 or thr-309, respectively, in the activation t-loop, and further activation occurs through phosphorylation at ser-473 or ser-474, respectively. In this paper, we demonstrate that this is indeed the case, and report the purification and initial characterization of a 3 phosphoinositide-dependent protein kinase, pdk1, which activates pkb by phosphorylating it at thr308. Akt is directly phosphorylated and activated by pdk1. Akt/pkb activation requires the phosphorylation of thr308 in the activation loop by the phosphoinositide-dependent kinase 1 (pdk1).

HRAS (GTPase HRas) up-regulates BRAF by binding.
  Evidence (PMID 7706312; Mus musculus, NIH-3T3 cell): Association of B-Raf with immobilized Ras occurred independently of prior stimulation of cells with serum, suggesting that primarily the production of GTP-Ras by mitogen stimulation is critical for the formation of B-Raf_GTP-Ras complexes.
  Evidence (PMID 18098337; Homo sapiens): BRAF kinase is a downstream target of KRAS and activates the MAPK pathway.

ERK1/2 (protein family: MAPK3, MAPK1) up-regulates Proliferation (phenotype) (indirect).
  Evidence (PMID 24743741; Homo sapiens): Activation of PDGFRα stimulates proliferation of PDGFRα(+) cells through PI3K-Akt and MEK2-MAPK signaling pathways, and aberrant accumulation of PDGFRα(+) cells was conspicuous in muscles of patients with both genetic and non-genetic muscle diseases.
  Evidence (PMID 20219869; Mus musculus): Furthermore, stimulation of myoblasts with CCL2, CCL3, or CCL4 was sufficient to induce phosphorylation and activation of ERK1/2. This outcome may be functionally important because ERK1/2 activation is a component of the pathway through which many mitogenic growth factors can stimulate cell proliferation.
  Evidence (PMID 19819937; Homo sapiens): In addition to the JAK2–STAT5 pathway, the Ras GTPase–extracellular signal-regulated kinase (Ras–ERK) pathway has also been implicated in signaling of IL-5 and is important for IL-5-dependent cell survival, proliferation and differentiation of eosinophils.

AKT (protein family: AKT1, AKT2, AKT3) up-regulates Survival (phenotype) (indirect).
  Evidence (PMID 16288293; Homo sapiens): Akt promotes both cell growth and cell survival by inactivating its downstream substrates including GSK3, BAD, FOXO and TSC2.

Genes: AKT1, AKT2, AKT3, BAK1, BCL2, BRAF, EGF, EGFR, ERBB2, ERBB3, ERBB4, GRB2, HRAS, IGF1R, KRAS, MAP2K1, MAP2K2, MAPK1, MAPK3, PDPK1, PIK3CA, PIK3R1, RASSF1, SOS1, TGFA, TP53

Pathway: Non-small-cell lung cancer (NSCLC)
SIGNOR pathway: SIGNOR-NSCLCN

Non-small-cell lung cancer (NSCLC) is the most common type of lung cancer (approximately 85%).